Organism: Homo sapiens (Human)

Sub-pathway: lanosterol from farnesyl diphosphate
Step 1 of 3: Squalene synthase, gene FDFT1, UniProt P37268, EC 2.5.1.21
  2 (2E,6E)-farnesyl diphosphate + NADPH + H(+) => squalene + 2 diphosphate + NADP(+) [RHEA:32295] PMID:10896663
  2 (2E,6E)-farnesyl diphosphate + NADH + H(+) => squalene + 2 diphosphate + NAD(+) [RHEA:32299] PMID:10896663
  2 (2E,6E)-farnesyl diphosphate => presqualene diphosphate + diphosphate [RHEA:22672] PMID:10896663, PMID:24531458
  presqualene diphosphate + NADH + H(+) => squalene + diphosphate + NAD(+) [RHEA:22228] PMID:10896663, PMID:24531458
  presqualene diphosphate + NADPH + H(+) => squalene + diphosphate + NADP(+) [RHEA:22232] PMID:10896663, PMID:24531458
  Cofactors: Mg(2+)
  Location: Endoplasmic reticulum membrane; Multi-pass membrane protein
  Evidence for the pathway: curator inference
Step 2 of 3: Squalene monooxygenase, gene SQLE, UniProt Q14534, EC 1.14.14.17
  squalene + reduced [NADPH--hemoprotein reductase] + O2 = (S)-2,3-epoxysqualene + oxidized [NADPH--hemoprotein reductase] + H2O + H(+) [RHEA:25282] PMID:10666321, PMID:30626872
  Cofactors: FAD
  Regulation: Inhibited by NB-598 ((E)N-ethyl-N-(6,6-dimethyl-2-hepten-4-ynyl)-3-[(3,3'-bi-thiophen-5-yl)methoxy]benzene-methanamine). Contrary to fungal enzymes, the mammalian enzyme is only slightly inhibited by terbinafine (PubMed:30626872). Inhibited by tellurite, tellurium dioxide, selenite, and selenium dioxide (PubMed:10666321).
  Location: Microsome membrane; Peripheral membrane protein. Endoplasmic reticulum membrane; Peripheral membrane protein
  Function: Catalyzes the stereospecific oxidation of squalene to (S)-2,3-epoxysqualene, and is considered to be a rate-limiting enzyme in steroid biosynthesis.
  Evidence for the pathway: experimental (PMID:24449766, PMID:10666321, PMID:30626872)
Step 3 of 3: Lanosterol synthase, gene LSS, UniProt P48449, EC 5.4.99.7
  (S)-2,3-epoxysqualene => lanosterol [RHEA:14621] PMID:14766201, PMID:26200341, PMID:7639730
  Location: Endoplasmic reticulum membrane; Peripheral membrane protein

Pathway: lanosterol biosynthesis (terpene metabolism) in Homo sapiens (Human).
